Cfb (MGI:MGI:105975)
Organism: Mus musculus
Type: Gene Ontology causal activity model

Annotated activities:
- Cfb acts causally upstream of or within cell population proliferation (acts on population of B cell) [author statement supported by traceable reference: PMID 9238044]
- Cfb acts causally upstream of or within complement activation, alternative pathway [mutant phenotype: PMID 9238044]